Candidate Homo sapiens genes, from OCR of the figure and alias matching: TAB2, TAB3, TAB1, RIPK2, TRAF3, MAVS, NLRC3, IRF7, IL13, NLRP1, IRF3, NLRP6, NLRP3, NLRP12, NLRP7, NLRC4, NAIP, NLRP10, GSDMD, IL16

Caption: The signaling pathways for NLRs. Activated NLRC1 and NLRC2 respectively self-oligomerize, and then recruit RIPK2. RIPK2 not only activates TAK1 to induce IKK-NF-κB and MAPK-AP1 pathway, but also interacts with TRAF3 to induce TBK1-IKKε complex and further activates IRF7, which result in the transcription of proinflammatory cytokines (IL-1β, IL-6, IL-8 and TNF-α) and type I IFNs, respectively. Once NLRC2 is activated by ssRNA of virus, NLRC2 oligomerizes and then interacts with MAVS protein and TRAF3 to activate IRF3 pathway, which induces expression of type I IFNs. Activated NLRC4/NAIP and NLRP members (NLRP1, 3, 6, 7 and 12) recruit ASCs and caspase-1 to form the basis of the inflammasome. The activated caspase-1 not only cleaves pro-IL-1β and pro-IL-18 into IL-1β and IL-18, but also triggers pyroptosis by cleaving GSDMD. So far, the downstream signaling pathways of NLRC3, NLRP10 and NLRX1 remain to be investigated
Paper: Application and prospect of targeting innate immune sensors in the treatment of autoimmune diseases. Jun Liu, et al. Cell Biosci. 2022;12:68. PMC9134593, F2
Pathway figure: Application and prospect of targeting innate immune sensors in the treatment of autoimmune diseases
